Organism: Homo sapiens (part 3 of 4)

Steps, 1 in all:

Step 1, continued
  TP53 E62Kfs*65: with Replacement of residues 62 to 125 by KVQMKLPECQRLLPPWPLHQQLLHRRPLHQPPPGPCHLLSLPRKPTRAATVSVWASCILGQPSL
  TP53 E68Gfs*80: with Replacement of residues 68 to 146 by GCSPRGPCTSSSYTGGPCTSPLLAPVIFCPFPENLPGQLRFPSGLLAFWDSQVCDLHVLPCPQQDVLPTGQDLPCAAVG
  TP53 E68Rfs*55: with Replacement of residues 68 to 121 by RLLPPWPLHQQLLHRRPLHQPPPGPCHLLSLPRKPTRAATVSVWASCILGQPSL
  TP53 E68Rfs*81: with Replacement of residues 68 to 147 by RGCSPRGPCTSSSYTGGPCTSPLLAPVIFCPFPENLPGQLRFPSGLLAFWDSQVCDLHVLPCPQQDVLPTGQDLPCAAVG
  TP53 F109Gfs*37: with Replacement of residues 109 to 144 by GLLAFWDSQVCDLHVLPCPQQDVLPTGQDLPCAAVG
  TP53 F109Lfs*36: with Replacement of residues 109 to 143 by LLAFWDSQVCDLHVLPCPQQDVLPTGQDLPCAAVG
  TP53 F109Sfs*14: with Replacement of residues 109 to 121 by SVWASCILGQPSL
  TP53 F109Sfs*38: with Replacement of residues 109 to 145 by SGLLAFWDSQVCDLHVLPCPQQDVLPTGQDLPCAAVG
  TP53 F109Tfs*16: with Replacement of residues 109 to 123 by TVSVWASCILGQPSL
  TP53 F113Lfs*11: with Replacement of residues 113 to 122 by LSCILGQPSL
  TP53 F113Pfs*37: with Replacement of residues 113 to 148 by PLLAFWDSQVCDLHVLPCPQQDVLPTGQDLPCAAVG
  TP53 F113Qfs*5: with Replacement of residues 113 to 116 by QPSL
  TP53 F113Sfs*10: with Replacement of residues 113 to 121 by SCILGQPSL
  TP53 F134Lfs*14: with Replacement of residues 134 to 146 by LPTGQDLPCAAVG
  TP53 F19Ifs*10: with Replacement of residues 19 to 27 by IFRPMETTS
  TP53 F212Sfs*3: with Replacement of residues 212 to 213 by ST
  TP53 F270Lfs*2: with Replacement of residues 270 to 270 by LFVPVLGETGAQRKRISARKGSLTTSCPQGALSEHCPTTPAPLPSQRRNHWMENISPFRSVGVSASRCSES
  TP53 F270Lfs*72: with Replacement of residues 270 to 340 by LFVPVLGETGAQRKRISARKGSLTTSCPQGALSEHCPTTPAPLPSQRRNHWMENISPFRSVGVSASRCSES
  TP53 F270Vfs*72: with Replacement of residues 270 to 340 by VFVPVLGETGAQRKRISARKGSLTTSCPQGALSEHCPTTPAPLPSQRRNHWMENISPFRSVGVSASRCSES
  TP53 F54Lfs*69: with Replacement of residues 54 to 121 by LLKTQVQMKLPECQRLLPPWPLHQQLLHRRPLHQPPPGPCHLLSLPRKPTRAATVSVWASCILGQPSL
  TP53 F54Sfs*69: with Replacement of residues 54 to 121 by SLKTQVQMKLPECQRLLPPWPLHQQLLHRRPLHQPPPGPCHLLSLPRKPTRAATVSVWASCILGQPSL
  TP53 G105Afs*18: with Replacement of residues 105 to 121 by AATVSVWASCILGQPSL
  TP53 G108Afs*34: with Replacement of residues 108 to 140 by AFWDSQVCDLHVLPCPQQDVLPTGQDLPCAAVG
  TP53 G108Afs*39: with Replacement of residues 108 to 145 by ASGLLAFWDSQVCDLHVLPCPQQDVLPTGQDLPCAAVG
  TP53 G108Ffs*40: with Replacement of residues 108 to 146 by FPSGLLAFWDSQVCDLHVLPCPQQDVLPTGQDLPCAAVG
  TP53 G108Rfs*41: with Replacement of residues 108 to 147 by RFPSGLLAFWDSQVCDLHVLPCPQQDVLPTGQDLPCAAVG
  TP53 G108Vfs*13: with Replacement of residues 108 to 119 by VWASCILGQPSL
  TP53 G108Vfs*15: with Replacement of residues 108 to 121 by VSVWASCILGQPSL
  TP53 G112Afs*11: with Replacement of residues 112 to 121 by ASCILGQPSL
  TP53 G112Cfs*9: with Replacement of residues 112 to 119 by CILGQPSL
  TP53 G112Lfs*36: with Replacement of residues 112 to 146 by LLAFWDSQVCDLHVLPCPQQDVLPTGQDLPCAAVG
  TP53 G112Lfs*7: with Replacement of residues 112 to 117 by LGQPSL
  TP53 G117Dfs*26: with Replacement of residues 117 to 141 by DLHVLPCPQQDVLPTGQDLPCAAVG
  TP53 G117Wfs*32: with Replacement of residues 117 to 147 by WDSQVCDLHVLPCPQQDVLPTGQDLPCAAVG
  TP53 G154Afs*14: with Replacement of residues 154 to 166 by ASAPWPSTSSHST
  TP53 G154Afs*16: with Replacement of residues 154 to 168 by APASAPWPSTSSHST
  TP53 G154Afs*18: with Replacement of residues 154 to 170 by AAAPASAPWPSTSSHST
  TP53 G154Afs*28: with Replacement of residues 154 to 180 by ARHPRPRHGHLQAVTAHDGGCEALPPP
  TP53 G154Pfs*25: with Replacement of residues 154 to 177 by PRPRHGHLQAVTAHDGGCEALPPP
  TP53 G154Pfs*28: with Replacement of residues 154 to 180 by PRHPRPRHGHLQAVTAHDGGCEALPPP
  TP53 G154Rfs*22: with Replacement of residues 154 to 174 by RHGHLQAVTAHDGGCEALPPP
  TP53 G154Rfs*27: with Replacement of residues 154 to 179 by RHPRPRHGHLQAVTAHDGGCEALPPP
  TP53 G154Vfs*18: with Replacement of residues 154 to 170 by VQAVTAHDGGCEALPPP
  TP53 G154Wfs*10: with Replacement of residues 154 to 162 by WPSTSSHST
  TP53 G187Afs*21: with Replacement of residues 187 to 206 by AGPSSASYPSGRKFACGVFG
  TP53 G187Vfs*60: with Replacement of residues 187 to 245 by VWPLLSILSEWKEICVWSIWMTETLFDIVWWCPMSRLRLALTVPPSTTTTCVTVPAWAA
  TP53 G199Efs*48: with Replacement of residues 199 to 245 by EICVWSIWMTETLFDIVWWCPMSRLRLALTVPPSTTTTCVTVPAWAA
  TP53 G199Ffs*8: with Replacement of residues 199 to 205 by FACGVFG
  TP53 G199Ifs*42: with Replacement of residues 199 to 239 by IWMTETLFDIVWWCPMSRLRLALTVPPSTTTTCVTVPAWAA
  TP53 G199Rfs*10: with Replacement of residues 199 to 207 by RKFACGVFG
  TP53 G226Afs*21: with Replacement of residues 226 to 245 by ALTVPPSTTTTCVTVPAWAA
  TP53 G226Dfs*3: with Replacement of residues 226 to 227 by DV
  TP53 G226Pfs*17: with Replacement of residues 226 to 241 by PPSTTTTCVTVPAWAA
  TP53 G244Afs*3: with Replacement of residues 244 to 245 by AA
  TP53 G244Afs*4: with Replacement of residues 244 to 246 by AAA
  TP53 G244Efs*17: with Replacement of residues 244 to 259 by EPEAHPHHHHTGRLQW
  TP53 G244Rfs*19: with Replacement of residues 244 to 261 by RHEPEAHPHHHHTGRLQW
  TP53 G244Tfs*19: with Replacement of residues 244 to 261 by TVPPSTTTTCVTVPAWAA
  TP53 G245Afs*14: with Replacement of residues 245 to 257 by AHPHHHHTGRLQW
  TP53 G245Afs*2: with Replacement of residues 245 to 245 by A
  TP53 G245Efs*17: with Replacement of residues 245 to 260 by EPEAHPHHHHTGRLQW
  TP53 G245Pfs*16: with Replacement of residues 245 to 259 by PEAHPHHHHTGRLQW
  TP53 G245Vfs*19: with Replacement of residues 245 to 262 by VHEPEAHPHHHHTGRLQW
  TP53 G262Lfs*2: with Replacement of residues 262 to 262 by L
  TP53 G262Vfs*83: with Replacement of residues 262 to 343 by VIYWDGTALRCVFVPVLGETGAQRKRISARKGSLTTSCPQGALSEHCPTTPAPLPSQRRNHWMENISPFRSVGVSASRCSES
  TP53 G262Wfs*80: with Replacement of residues 262 to 340 by WDGTALRCVFVPVLGETGAQRKRISARKGSLTTSCPQGALSEHCPTTPAPLPSQRRNHWMENISPFRSVGVSASRCSES
  TP53 G266Dfs*79: with Replacement of residues 266 to 343 by DGTALRCVFVPVLGETGAQRKRISARKGSLTTSCPQGALSEHCPTTPAPLPSQRRNHWMENISPFRSVGVSASRCSES
  TP53 G266Efs*4: with Replacement of residues 266 to 268 by EQL
  TP53 G279Efs*26: with Replacement of residues 279 to 303 by ERPAHRGRESPQERGASPRAAPREH
  TP53 G279Efs*65: with Replacement of residues 279 to 342 by ETGAQRKRISARKGSLTTSCPQGALSEHCPTTPAPLPSQRRNHWMENISPFRSVGVSASRCSES
  TP53 G279Kfs*59: with Replacement of residues 279 to 336 by KRISARKGSLTTSCPQGALSEHCPTTPAPLPSQRRNHWMENISPFRSVGVSASRCSES
  TP53 G279Pfs*24: with Replacement of residues 279 to 301 by PAHRGRESPQERGASPRAAPREH
  TP53 G279Pfs*69: with Replacement of residues 279 to 346 by PVLGETGAQRKRISARKGSLTTSCPQGALSEHCPTTPAPLPSQRRNHWMENISPFRSVGVSASRCSES
  TP53 G279Sfs*68: with Replacement of residues 279 to 345 by SWGETGAQRKRISARKGSLTTSCPQGALSEHCPTTPAPLPSQRRNHWMENISPFRSVGVSASRCSES
  TP53 G293Efs*3: with Replacement of residues 293 to 294 by EH
  TP53 G293Rfs*13: with Replacement of residues 293 to 304 by RGASPRAAPREH
  TP53 G302Afs*42: with Replacement of residues 302 to 342 by ALSEHCPTTPAPLPSQRRNHWMENISPFRSVGVSASRCSES
  TP53 G302Hfs*2: with Replacement of residues 302 to 302 by H
  TP53 G302Rfs*4: with Replacement of residues 302 to 304 by REH
  TP53 G302Vfs*44: with Replacement of residues 302 to 344 by VGALSEHCPTTPAPLPSQRRNHWMENISPFRSVGVSASRCSES
  TP53 G59Efs*58: with Replacement of residues 59 to 115 by ECQRLLPPWPLHQQLLHRRPLHQPPPGPCHLLSLPRKPTRAATVSVWASCILGQPSL
  TP53 G59Qfs*84: with Replacement of residues 59 to 141 by QNARGCSPRGPCTSSSYTGGPCTSPLLAPVIFCPFPENLPGQLRFPSGLLAFWDSQVCDLHVLPCPQQDVLPTGQDLPCAAVG
  TP53 G59Vfs*64: with Replacement of residues 59 to 121 by VQMKLPECQRLLPPWPLHQQLLHRRPLHQPPPGPCHLLSLPRKPTRAATVSVWASCILGQPSL
  TP53 H115Afs*34: with Replacement of residues 115 to 147 by AFWDSQVCDLHVLPCPQQDVLPTGQDLPCAAVG
  TP53 H115Cfs*27: with Replacement of residues 115 to 140 by CDLHVLPCPQQDVLPTGQDLPCAAVG
  TP53 H115Ffs*33: with Replacement of residues 115 to 146 by FWDSQVCDLHVLPCPQQDVLPTGQDLPCAAVG
  TP53 H115Ifs*8: with Replacement of residues 115 to 121 by ILGQPSL
  TP53 H115Lfs*8: with Replacement of residues 115 to 121 by LLGQPSL
  TP53 H115Qfs*4: with Replacement of residues 115 to 117 by QSL
  TP53 H168Pfs*2: with Replacement of residues 168 to 168 by P
  TP53 H168Qfs*2: with Replacement of residues 168 to 168 by Q
  TP53 H168Rfs*23: with Replacement of residues 168 to 189 by RWSGPSSASYPSGRKFACGVFG
  TP53 H168Rfs*3: with Replacement of residues 168 to 169 by RL
  TP53 H168Rfs*4: with Replacement of residues 168 to 170 by RRL
  TP53 H168Rfs*5: with Replacement of residues 168 to 171 by RRRL
  TP53 H168Tfs*69: with Replacement of residues 168 to 235 by TMSAAQIAMVWPLLSILSEWKEICVWSIWMTETLFDIVWWCPMSRLRLALTVPPSTTTTCVTVPAWAA
  TP53 H178Afs*65: with Replacement of residues 178 to 241 by AQIAMVWPLLSILSEWKEICVWSIWMTETLFDIVWWCPMSRLRLALTVPPSTTTTCVTVPAWAA
  TP53 H178Pfs*2: with Replacement of residues 178 to 178 by P
  TP53 H178Pfs*3: with Replacement of residues 178 to 179 by PP
  TP53 H178Pfs*69: with Replacement of residues 178 to 245 by PMSAAQIAMVWPLLSILSEWKEICVWSIWMTETLFDIVWWCPMSRLRLALTVPPSTTTTCVTVPAWAA
  TP53 H178Pfs*70: with Replacement of residues 178 to 246 by PTMSAAQIAMVWPLLSILSEWKEICVWSIWMTETLFDIVWWCPMSRLRLALTVPPSTTTTCVTVPAWAA
  TP53 H178Qfs*3: with Replacement of residues 178 to 179 by QP
  TP53 H178Tfs*69: with Replacement of residues 178 to 245 by TMSAAQIAMVWPLLSILSEWKEICVWSIWMTETLFDIVWWCPMSRLRLALTVPPSTTTTCVTVPAWAA
  TP53 H179Lfs*68: with Replacement of residues 179 to 245 by LSAAQIAMVWPLLSILSEWKEICVWSIWMTETLFDIVWWCPMSRLRLALTVPPSTTTTCVTVPAWAA
  TP53 H179Mfs*68: with Replacement of residues 179 to 245 by MSAAQIAMVWPLLSILSEWKEICVWSIWMTETLFDIVWWCPMSRLRLALTVPPSTTTTCVTVPAWAA
  TP53 H179Pfs*2: with Replacement of residues 179 to 179 by P
  TP53 H179Qfs*64: with Replacement of residues 179 to 241 by QIAMVWPLLSILSEWKEICVWSIWMTETLFDIVWWCPMSRLRLALTVPPSTTTTCVTVPAWAA
  TP53 H193Qfs*48: with Replacement of residues 193 to 239 by QICVWSIWMTETLFDIVWWCPMSRLRLALTVPPSTTTTCVTVPAWAA
  TP53 H214Cfs*29: with Replacement of residues 214 to 241 by CPMSRLRLALTVPPSTTTTCVTVPAWAA
  TP53 H214Gfs*5: with Replacement of residues 214 to 217 by GGAL
  TP53 H214Ifs*33: with Replacement of residues 214 to 245 by IVWWCPMSRLRLALTVPPSTTTTCVTVPAWAA
  TP53 H214Lfs*33: with Replacement of residues 214 to 245 by LVWWCPMSRLRLALTVPPSTTTTCVTVPAWAA
  TP53 H214Qfs*2: with Replacement of residues 214 to 214 by Q
  TP53 H214Qfs*7: with Replacement of residues 214 to 219 by QCGGAL
  TP53 H214Rfs*25: with Replacement of residues 214 to 237 by RLRLALTVPPSTTTTCVTVPAWAA
  TP53 H214Tfs*2: with Replacement of residues 214 to 214 by T
  TP53 H233Lfs*6: with Replacement of residues 233 to 237 by LQLHV
  TP53 H233Pfs*6: with Replacement of residues 233 to 237 by PAWAA
  TP53 H233Tfs*14: with Replacement of residues 233 to 245 by TTTTCVTVPAWAA
  TP53 H233Vfs*8: with Replacement of residues 233 to 239 by VALQLHV
  TP53 H296Rfs*8: with Replacement of residues 296 to 302 by RAAPREH
  TP53 H296Tfs*49: with Replacement of residues 296 to 343 by TTSCPQGALSEHCPTTPAPLPSQRRNHWMENISPFRSVGVSASRCSES
  TP53 H297Lfs*9: with Replacement of residues 297 to 304 by LRAAPREH
  TP53 H297Pfs*48: with Replacement of residues 297 to 343 by PSCPQGALSEHCPTTPAPLPSQRRNHWMENISPFRSVGVSASRCSES
  TP53 H297Sfs*10: with Replacement of residues 297 to 305 by SPRAAPREH
  TP53 H297Tfs*48: with Replacement of residues 297 to 343 by TSCPQGALSEHCPTTPAPLPSQRRNHWMENISPFRSVGVSASRCSES
  TP53 I162Sfs*8: with Replacement of residues 162 to 168 by STSSHST
  TP53 I162Tfs*8: with Replacement of residues 162 to 168 by TTSSHST
  TP53 I162Vfs*15: with Replacement of residues 162 to 175 by VTAHDGGCEALPPP
  TP53 I162Wfs*10: with Replacement of residues 162 to 170 by WPSTSSHST
  TP53 I195Cfs*46: with Replacement of residues 195 to 239 by CVWSIWMTETLFDIVWWCPMSRLRLALTVPPSTTTTCVTVPAWAA
  TP53 I195Kfs*9: with Replacement of residues 195 to 202 by KFACGVFG
  TP53 I195Lfs*53: with Replacement of residues 195 to 246 by LSEWKEICVWSIWMTETLFDIVWWCPMSRLRLALTVPPSTTTTCVTVPAWAA
  TP53 I195Mfs*13: with Replacement of residues 195 to 206 by MSGRKFACGVFG
  TP53 I195Nfs*14: with Replacement of residues 195 to 207 by NPSGRKFACGVFG
  TP53 I195Pfs*13: with Replacement of residues 195 to 206 by PSGRKFACGVFG
  TP53 I195Sfs*12: with Replacement of residues 195 to 205 by SGRKFACGVFG
  TP53 I195Sfs*52: with Replacement of residues 195 to 245 by SEWKEICVWSIWMTETLFDIVWWCPMSRLRLALTVPPSTTTTCVTVPAWAA
  TP53 I195Tfs*52: with Replacement of residues 195 to 245 by TEWKEICVWSIWMTETLFDIVWWCPMSRLRLALTVPPSTTTTCVTVPAWAA
  TP53 I195Wfs*50: with Replacement of residues 195 to 243 by WKEICVWSIWMTETLFDIVWWCPMSRLRLALTVPPSTTTTCVTVPAWAA
  TP53 I195Yfs*14: with Replacement of residues 195 to 207 by YPSGRKFACGVFG
  TP53 I232Qfs*5: with Replacement of residues 232 to 235 by QLHV
  TP53 I232Sfs*15: with Replacement of residues 232 to 245 by STTTTCVTVPAWAA
  TP53 I251Hfs*11: with Replacement of residues 251 to 260 by HHHHTGRLQW
  TP53 I251Pfs*12: with Replacement of residues 251 to 261 by PHHHHTGRLQW
  TP53 I251Sfs*94: with Replacement of residues 251 to 343 by SSPSSHWKTPVVIYWDGTALRCVFVPVLGETGAQRKRISARKGSLTTSCPQGALSEHCPTTPAPLPSQRRNHWMENISPFRSVGVSASRCSES
  TP53 I251Tfs*94: with Replacement of residues 251 to 343 by TSPSSHWKTPVVIYWDGTALRCVFVPVLGETGAQRKRISARKGSLTTSCPQGALSEHCPTTPAPLPSQRRNHWMENISPFRSVGVSASRCSES
  TP53 I254Hfs*8: with Replacement of residues 254 to 260 by HTGRLQW
  TP53 I254Sfs*91: with Replacement of residues 254 to 343 by SSHWKTPVVIYWDGTALRCVFVPVLGETGAQRKRISARKGSLTTSCPQGALSEHCPTTPAPLPSQRRNHWMENISPFRSVGVSASRCSES
  TP53 I254Tfs*7: with Replacement of residues 254 to 259 by TGRLQW
  TP53 I255Hfs*8: with Replacement of residues 255 to 261 by HTGRLQW
  TP53 I255Nfs*9: with Replacement of residues 255 to 262 by NHTGRLQW
  TP53 I255Sfs*90: with Replacement of residues 255 to 343 by SHWKTPVVIYWDGTALRCVFVPVLGETGAQRKRISARKGSLTTSCPQGALSEHCPTTPAPLPSQRRNHWMENISPFRSVGVSASRCSES
  TP53 I50Mfs*4: with Replacement of residues 50 to 52 by MVH
  TP53 I50Mfs*73: with Replacement of residues 50 to 121 by MNNGSLKTQVQMKLPECQRLLPPWPLHQQLLHRRPLHQPPPGPCHLLSLPRKPTRAATVSVWASCILGQPSL
  TP53 I50Nfs*72: with Replacement of residues 50 to 120 by NNGSLKTQVQMKLPECQRLLPPWPLHQQLLHRRPLHQPPPGPCHLLSLPRKPTRAATVSVWASCILGQPSL
  TP53 K101Lfs*42: with Replacement of residues 101 to 141 by LRFPSGLLAFWDSQVCDLHVLPCPQQDVLPTGQDLPCAAVG
  TP53 K120Mfs*25: with Replacement of residues 120 to 143 by MHVLPCPQQDVLPTGQDLPCAAVG
  TP53 K120Qfs*29: with Replacement of residues 120 to 147 by QVCDLHVLPCPQQDVLPTGQDLPCAAVG
  TP53 K120Sfs*3: with Replacement of residues 120 to 121 by SL
  TP53 K120Tfs*2: with Replacement of residues 120 to 120 by T
  TP53 K132Cfs*37: with Replacement of residues 132 to 167 by CFANWPRPALCSCGLIPHPRPAPASAPWPSTSSHST
  TP53 K132Rfs*38: with Replacement of residues 132 to 168 by RCFANWPRPALCSCGLIPHPRPAPASAPWPSTSSHST
  TP53 K139Afs*4: with Replacement of residues 139 to 141 by AVG
  TP53 K139Dfs*9: with Replacement of residues 139 to 146 by DLPCAAVG
  TP53 K139Nfs*9: with Replacement of residues 139 to 146 by NLPCAAVG
  TP53 K139Rfs*31: with Replacement of residues 139 to 168 by RPALCSCGLIPHPRPAPASAPWPSTSSHST
  TP53 K164Nfs*6: with Replacement of residues 164 to 168 by NSHST
  TP53 K164Sfs*3: with Replacement of residues 164 to 165 by ST
  TP53 K164Sfs*5: with Replacement of residues 164 to 167 by SHST
  TP53 K164Sfs*6: with Replacement of residues 164 to 168 by SSHST
  TP53 K24Nfs*20: with Replacement of residues 24 to 42 by NYFLKTTFCPPCRPKQWMI
  TP53 K291Gfs*12: with Replacement of residues 291 to 301 by GASPRAAPREH
  TP53 K291Nfs*49: with Replacement of residues 291 to 338 by NTSCPQGALSEHCPTTPAPLPSQRRNHWMENISPFRSVGVSASRCSES
  TP53 K291Qfs*15: with Replacement of residues 291 to 304 by QERGASPRAAPREH
  TP53 K291Rfs*54: with Replacement of residues 291 to 343 by RKGSLTTSCPQGALSEHCPTTPAPLPSQRRNHWMENISPFRSVGVSASRCSES
  TP53 K291Sfs*51: with Replacement of residues 291 to 340 by SLTTSCPQGALSEHCPTTPAPLPSQRRNHWMENISPFRSVGVSASRCSES
  TP53 K291Tfs*48: with Replacement of residues 291 to 337 by TSCPQGALSEHCPTTPAPLPSQRRNHWMENISPFRSVGVSASRCSES
  TP53 K292Gfs*52: with Replacement of residues 292 to 342 by GSLTTSCPQGALSEHCPTTPAPLPSQRRNHWMENISPFRSVGVSASRCSES
  TP53 K292Lfs*54: with Replacement of residues 292 to 344 by LKGSLTTSCPQGALSEHCPTTPAPLPSQRRNHWMENISPFRSVGVSASRCSES
  TP53 K292Nfs*7: with Replacement of residues 292 to 297 by NAPREH
  TP53 K292Rfs*13: with Replacement of residues 292 to 303 by RGASPRAAPREH
  TP53 K319Afs*19: with Replacement of residues 319 to 336 by AKEETTGWRIFHPSDPWA
  TP53 K319Nfs*18: with Replacement of residues 319 to 335 by NEETTGWRIFHPSDPWA
  TP53 K319Rfs*26: with Replacement of residues 319 to 343 by RRNHWMENISPFRSVGVSASRCSES
  TP53 K320Efs*17: with Replacement of residues 320 to 335 by EETTGWRIFHPSDPWA
  TP53 K320Mfs*21: with Replacement of residues 320 to 339 by MENISPFRSVGVSASRCSES
  TP53 K320Rfs*25: with Replacement of residues 320 to 343 by RNHWMENISPFRSVGVSASRCSES
  TP53 K321Efs*16: with Replacement of residues 321 to 335 by ETTGWRIFHPSDPWA
  TP53 K321Nfs*24: with Replacement of residues 321 to 343 by NHWMENISPFRSVGVSASRCSES
  TP53 L111Ffs*40: with Replacement of residues 111 to 149 by FPSGLLAFWDSQVCDLHVLPCPQQDVLPTGQDLPCAAVG
  TP53 L111Ifs*8: with Replacement of residues 111 to 117 by ILGQPSL
  TP53 L111Nfs*14: with Replacement of residues 111 to 123 by NVWASCILGQPSL
  TP53 L111Qfs*13: with Replacement of residues 111 to 122 by QWASCILGQPSL
  TP53 L111Rfs*37: with Replacement of residues 111 to 146 by RLLAFWDSQVCDLHVLPCPQQDVLPTGQDLPCAAVG
  TP53 L114Cfs*30: with Replacement of residues 114 to 142 by CQVCDLHVLPCPQQDVLPTGQDLPCAAVG
  TP53 L114Cfs*9: with Replacement of residues 114 to 121 by CILGQPSL
  TP53 L114Ffs*33: with Replacement of residues 114 to 145 by FWDSQVCDLHVLPCPQQDVLPTGQDLPCAAVG
  TP53 L114Ffs*35: with Replacement of residues 114 to 147 by FAFWDSQVCDLHVLPCPQQDVLPTGQDLPCAAVG
  TP53 L130Cfs*20: with Replacement of residues 130 to 148 by CPQQDVLPTGQDLPCAAVG
  TP53 L130Dfs*16: with Replacement of residues 130 to 144 by DVLPTGQDLPCAAVG
  TP53 L130Pfs*19: with Replacement of residues 130 to 147 by PQQDVLPTGQDLPCAAVG
  TP53 L130Pfs*39: with Replacement of residues 130 to 167 by PRCFANWPRPALCSCGLIPHPRPAPASAPWPSTSSHST
  TP53 L130Pfs*41: with Replacement of residues 130 to 169 by PATRCFANWPRPALCSCGLIPHPRPAPASAPWPSTSSHST
  TP53 L130Qfs*17: with Replacement of residues 130 to 145 by QDVLPTGQDLPCAAVG
  TP53 L130Sfs*40: with Replacement of residues 130 to 168 by STRCFANWPRPALCSCGLIPHPRPAPASAPWPSTSSHST
  TP53 L130Tfs*39: with Replacement of residues 130 to 167 by TRCFANWPRPALCSCGLIPHPRPAPASAPWPSTSSHST
  TP53 L137Rfs*33: with Replacement of residues 137 to 168 by RPRPALCSCGLIPHPRPAPASAPWPSTSSHST
  TP53 L137Wfs*33: with Replacement of residues 137 to 168 by WPRPALCSCGLIPHPRPAPASAPWPSTSSHST
  TP53 L145Afs*4: with Replacement of residues 145 to 147 by AVG
  TP53 L14Sfs*15: with Replacement of residues 14 to 27 by SESGNIFRPMETTS
  TP53 L188Pfs*19: with Replacement of residues 188 to 205 by PSSASYPSGRKFACGVFG
  TP53 L188Pfs*58: with Replacement of residues 188 to 244 by PLLSILSEWKEICVWSIWMTETLFDIVWWCPMSRLRLALTVPPSTTTTCVTVPAWAA
  TP53 L188Rfs*59: with Replacement of residues 188 to 245 by RPLLSILSEWKEICVWSIWMTETLFDIVWWCPMSRLRLALTVPPSTTTTCVTVPAWAA
  TP53 L188Tfs*21: with Replacement of residues 188 to 207 by TGPSSASYPSGRKFACGVFG
  TP53 L188Wfs*59: with Replacement of residues 188 to 245 by WPLLSILSEWKEICVWSIWMTETLFDIVWWCPMSRLRLALTVPPSTTTTCVTVPAWAA
  TP53 L194Hfs*14: with Replacement of residues 194 to 206 by HPSGRKFACGVFG
  TP53 L194Sfs*52: with Replacement of residues 194 to 244 by SEWKEICVWSIWMTETLFDIVWWCPMSRLRLALTVPPSTTTTCVTVPAWAA
  TP53 L201Afs*7: with Replacement of residues 201 to 206 by ACGVFG
  TP53 L201Cfs*46: with Replacement of residues 201 to 245 by CVWSIWMTETLFDIVWWCPMSRLRLALTVPPSTTTTCVTVPAWAA
  TP53 L201Ffs*8: with Replacement of residues 201 to 207 by FACGVFG
  TP53 L201Ifs*47: with Replacement of residues 201 to 246 by ICVWSIWMTETLFDIVWWCPMSRLRLALTVPPSTTTTCVTVPAWAA
  TP53 L206Ffs*3: with Replacement of residues 206 to 207 by FG
  TP53 L206Ffs*35: with Replacement of residues 206 to 239 by FDIVWWCPMSRLRLALTVPPSTTTTCVTVPAWAA
  TP53 L206Ffs*42: with Replacement of residues 206 to 246 by FWMTETLFDIVWWCPMSRLRLALTVPPSTTTTCVTVPAWAA
  TP53 L206Wfs*41: with Replacement of residues 206 to 245 by WMTETLFDIVWWCPMSRLRLALTVPPSTTTTCVTVPAWAA
  TP53 L206Yfs*4: with Replacement of residues 206 to 208 by YFG
  TP53 L22Yfs*22: with Replacement of residues 22 to 42 by YGNYFLKTTFCPPCRPKQWMI
  TP53 L252Pfs*12: with Replacement of residues 252 to 262 by PHHHHTGRLQW
  TP53 L252Pfs*92: with Replacement of residues 252 to 342 by PSSHWKTPVVIYWDGTALRCVFVPVLGETGAQRKRISARKGSLTTSCPQGALSEHCPTTPAPLPSQRRNHWMENISPFRSVGVSASRCSES
  TP53 L252Sfs*93: with Replacement of residues 252 to 343 by SPSSHWKTPVVIYWDGTALRCVFVPVLGETGAQRKRISARKGSLTTSCPQGALSEHCPTTPAPLPSQRRNHWMENISPFRSVGVSASRCSES
  TP53 L257Gfs*6: with Replacement of residues 257 to 261 by GRLQW
  TP53 L257Hfs*89: with Replacement of residues 257 to 344 by HWKTPVVIYWDGTALRCVFVPVLGETGAQRKRISARKGSLTTSCPQGALSEHCPTTPAPLPSQRRNHWMENISPFRSVGVSASRCSES
  TP53 L257Hfs*9: with Replacement of residues 257 to 264 by HHTGRLQW
  TP53 L257Pfs*85: with Replacement of residues 257 to 340 by PVVIYWDGTALRCVFVPVLGETGAQRKRISARKGSLTTSCPQGALSEHCPTTPAPLPSQRRNHWMENISPFRSVGVSASRCSES
  TP53 L257Rfs*6: with Replacement of residues 257 to 261 by RRLQW
  TP53 L257Vfs*84: with Replacement of residues 257 to 339 by VVIYWDGTALRCVFVPVLGETGAQRKRISARKGSLTTSCPQGALSEHCPTTPAPLPSQRRNHWMENISPFRSVGVSASRCSES
  TP53 L257Wfs*88: with Replacement of residues 257 to 343 by WKTPVVIYWDGTALRCVFVPVLGETGAQRKRISARKGSLTTSCPQGALSEHCPTTPAPLPSQRRNHWMENISPFRSVGVSASRCSES
  TP53 L264Hfs*81: with Replacement of residues 264 to 343 by HWDGTALRCVFVPVLGETGAQRKRISARKGSLTTSCPQGALSEHCPTTPAPLPSQRRNHWMENISPFRSVGVSASRCSES
  TP53 L264Sfs*8: with Replacement of residues 264 to 270 by STGTEQL
  TP53 L264Tfs*7: with Replacement of residues 264 to 269 by TGTEQL
  TP53 L264Yfs*81: with Replacement of residues 264 to 343 by YWDGTALRCVFVPVLGETGAQRKRISARKGSLTTSCPQGALSEHCPTTPAPLPSQRRNHWMENISPFRSVGVSASRCSES
  TP53 L265Pfs*5: with Replacement of residues 265 to 268 by PEQL
  TP53 L265Tfs*7: with Replacement of residues 265 to 270 by TGTEQL
  TP53 L265Wfs*80: with Replacement of residues 265 to 343 by WDGTALRCVFVPVLGETGAQRKRISARKGSLTTSCPQGALSEHCPTTPAPLPSQRRNHWMENISPFRSVGVSASRCSES
  TP53 L26Pfs*11: with Replacement of residues 26 to 35 by PPCRPKQWMI
  TP53 L26Qfs*13: with Replacement of residues 26 to 37 by QRSVPLAVPSNG
  TP53 L289Pfs*56: with Replacement of residues 289 to 343 by PARKGSLTTSCPQGALSEHCPTTPAPLPSQRRNHWMENISPFRSVGVSASRCSES
  TP53 L289Sfs*56: with Replacement of residues 289 to 343 by SARKGSLTTSCPQGALSEHCPTTPAPLPSQRRNHWMENISPFRSVGVSASRCSES
  TP53 L299Afs*6: with Replacement of residues 299 to 303 by APREH
  TP53 L299Afs*7: with Replacement of residues 299 to 304 by AAPREH
  TP53 L299Cfs*46: with Replacement of residues 299 to 343 by CPQGALSEHCPTTPAPLPSQRRNHWMENISPFRSVGVSASRCSES
  TP53 L299Hfs*2: with Replacement of residues 299 to 299 by H
  TP53 L299Rfs*46: with Replacement of residues 299 to 343 by RPQGALSEHCPTTPAPLPSQRRNHWMENISPFRSVGVSASRCSES
  TP53 L308Afs*28: with Replacement of residues 308 to 334 by AQQHQLLSPAKEETTGWRIFHPSDPWA
  TP53 L308Afs*6: with Replacement of residues 308 to 312 by APREH
  TP53 L308Pfs*15: with Replacement of residues 308 to 321 by PTGWRIFHPSDPWA
  TP53 L308Sfs*30: with Replacement of residues 308 to 336 by STAQQHQLLSPAKEETTGWRIFHPSDPWA
  TP53 L323Wfs*22: with Replacement of residues 323 to 343 by WMENISPFRSVGVSASRCSES
  TP53 L32Cfs*12: with Replacement of residues 32 to 42 by CPPCRPKQWMI
  TP53 L32Pfs*11: with Replacement of residues 32 to 41 by PPCRPKQWMI
  TP53 L35Cfs*9: with Replacement of residues 35 to 42 by CRPKQWMI
  TP53 L35Ffs*7: with Replacement of residues 35 to 40 by FVPSNG
  TP53 L35Ffs*8: with Replacement of residues 35 to 41 by FAVPSNG
  TP53 L35Pfs*10: with Replacement of residues 35 to 43 by PCRPKQWMI
  TP53 L43Afs*7: with Replacement of residues 43 to 48 by AVPGRY
  TP53 L43Cfs*9: with Replacement of residues 43 to 50 by CDAVPGRY
  TP53 L45Pfs*5: with Replacement of residues 45 to 48 by PGRY
  TP53 L45Vfs*6: with Replacement of residues 45 to 49 by VPGRY
  TP53 L93Afs*57: with Replacement of residues 93 to 148 by APVIFCPFPENLPGQLRFPSGLLAFWDSQVCDLHVLPCPQQDVLPTGQDLPCAAVG
  TP53 L93Cfs*30: with Replacement of residues 93 to 121 by CHLLSLPRKPTRAATVSVWASCILGQPSL
  TP53 L93Ffs*53: with Replacement of residues 93 to 144 by FCPFPENLPGQLRFPSGLLAFWDSQVCDLHVLPCPQQDVLPTGQDLPCAAVG
  TP53 L93Pfs*59: with Replacement of residues 93 to 150 by PWPLVIFCPFPENLPGQLRFPSGLLAFWDSQVCDLHVLPCPQQDVLPTGQDLPCAAVG
  TP53 L93Rfs*30: with Replacement of residues 93 to 121 by RHLLSLPRKPTRAATVSVWASCILGQPSL
  TP53 L93Vfs*55: with Replacement of residues 93 to 146 by VIFCPFPENLPGQLRFPSGLLAFWDSQVCDLHVLPCPQQDVLPTGQDLPCAAVG
  TP53 M133Cfs*37: with Replacement of residues 133 to 168 by CFANWPRPALCSCGLIPHPRPAPASAPWPSTSSHST
  TP53 M133Dfs*16: with Replacement of residues 133 to 147 by DVLPTGQDLPCAAVG
  TP53 M133Ifs*12: with Replacement of residues 133 to 143 by IGQDLPCAAVG
  TP53 M133Ifs*36: with Replacement of residues 133 to 167 by IANWPRPALCSCGLIPHPRPAPASAPWPSTSSHST
  TP53 M133Lfs*42: with Replacement of residues 133 to 173 by LPSTRCFANWPRPALCSCGLIPHPRPAPASAPWPSTSSHST
  TP53 M133Nfs*34: with Replacement of residues 133 to 165 by NWPRPALCSCGLIPHPRPAPASAPWPSTSSHST
  TP53 M133Pfs*13: with Replacement of residues 133 to 144 by PTGQDLPCAAVG
  TP53 M133Rfs*38: with Replacement of residues 133 to 169 by RCFANWPRPALCSCGLIPHPRPAPASAPWPSTSSHST
  TP53 M133Sfs*37: with Replacement of residues 133 to 168 by SFANWPRPALCSCGLIPHPRPAPASAPWPSTSSHST
  TP53 M160Rfs*10: with Replacement of residues 160 to 168 by RPSTSSHST
  TP53 M160Wfs*10: with Replacement of residues 160 to 168 by WPSTSSHST
  TP53 M169Dfs*11: with Replacement of residues 169 to 178 by DGGCEALPPP
  TP53 M169Ifs*12: with Replacement of residues 169 to 179 by IDGGCEALPPP
  TP53 M169Ifs*5: with Replacement of residues 169 to 172 by IRRL
  TP53 M237Cfs*10: with Replacement of residues 237 to 245 by CVTVPAWAA
  TP53 M237Sfs*10: with Replacement of residues 237 to 245 by SVTVPAWAA
  TP53 M237Vfs*2: with Replacement of residues 237 to 237 by V
  TP53 M237Vfs*9: with Replacement of residues 237 to 244 by VTVPAWAA
  TP53 M243Hfs*18: with Replacement of residues 243 to 259 by HEPEAHPHHHHTGRLQW
  TP53 M243Wfs*4: with Replacement of residues 243 to 245 by WAA
  TP53 M246Afs*19: with Replacement of residues 246 to 263 by ADEPEAHPHHHHTGRLQW
  TP53 M246Ifs*92: with Replacement of residues 246 to 336 by ISSHWKTPVVIYWDGTALRCVFVPVLGETGAQRKRISARKGSLTTSCPQGALSEHCPTTPAPLPSQRRNHWMENISPFRSVGVSASRCSES
  TP53 M246Ifs*99: with Replacement of residues 246 to 343 by ITGGPSSPSSHWKTPVVIYWDGTALRCVFVPVLGETGAQRKRISARKGSLTTSCPQGALSEHCPTTPAPLPSQRRNHWMENISPFRSVGVSASRCSES
  TP53 M246Rfs*19: with Replacement of residues 246 to 263 by RHEPEAHPHHHHTGRLQW
  TP53 M40Ifs*3: with Replacement of residues 40 to 41 by IG
  TP53 M40Lfs*7: with Replacement of residues 40 to 45 by LDGWMI
  TP53 M44Afs*7: with Replacement of residues 44 to 49 by AVPGRY
  TP53 M44Cfs*79: with Replacement of residues 44 to 121 by CCPRTILNNGSLKTQVQMKLPECQRLLPPWPLHQQLLHRRPLHQPPPGPCHLLSLPRKPTRAATVSVWASCILGQPSL
  TP53 M44Sfs*79: with Replacement of residues 44 to 121 by SCPRTILNNGSLKTQVQMKLPECQRLLPPWPLHQQLLHRRPLHQPPPGPCHLLSLPRKPTRAATVSVWASCILGQPSL
  TP53 M44Tfs*75: with Replacement of residues 44 to 117 by TILNNGSLKTQVQMKLPECQRLLPPWPLHQQLLHRRPLHQPPPGPCHLLSLPRKPTRAATVSVWASCILGQPSL
  TP53 M66Gfs*80: with Replacement of residues 66 to 144 by GCSPRGPCTSSSYTGGPCTSPLLAPVIFCPFPENLPGQLRFPSGLLAFWDSQVCDLHVLPCPQQDVLPTGQDLPCAAVG
  TP53 M66Ifs*76: with Replacement of residues 66 to 140 by IGPCTSSSYTGGPCTSPLLAPVIFCPFPENLPGQLRFPSGLLAFWDSQVCDLHVLPCPQQDVLPTGQDLPCAAVG
  TP53 M66Nfs*83: with Replacement of residues 66 to 147 by NARGCSPRGPCTSSSYTGGPCTSPLLAPVIFCPFPENLPGQLRFPSGLLAFWDSQVCDLHVLPCPQQDVLPTGQDLPCAAVG
  TP53 M66Qfs*56: with Replacement of residues 66 to 120 by QRLLPPWPLHQQLLHRRPLHQPPPGPCHLLSLPRKPTRAATVSVWASCILGQPSL
  TP53 M66Sfs*57: with Replacement of residues 66 to 121 by SQRLLPPWPLHQQLLHRRPLHQPPPGPCHLLSLPRKPTRAATVSVWASCILGQPSL
  TP53 M66Tfs*60: with Replacement of residues 66 to 124 by TQNCQRLLPPWPLHQQLLHRRPLHQPPPGPCHLLSLPRKPTRAATVSVWASCILGQPSL
  TP53 N131Cfs*27: with Replacement of residues 131 to 156 by CSCGLIPHPRPAPASAPWPSTSSHST
  TP53 N131Kfs*39: with Replacement of residues 131 to 168 by KRCFANWPRPALCSCGLIPHPRPAPASAPWPSTSSHST
  TP53 N131Pfs*19: with Replacement of residues 131 to 148 by PQQDVLPTGQDLPCAAVG
  TP53 N131Tfs*39: with Replacement of residues 131 to 168 by TRCFANWPRPALCSCGLIPHPRPAPASAPWPSTSSHST
  TP53 N200Ifs*47: with Replacement of residues 200 to 245 by ICVWSIWMTETLFDIVWWCPMSRLRLALTVPPSTTTTCVTVPAWAA
  TP53 N200Kfs*9: with Replacement of residues 200 to 207 by KFACGVFG
  TP53 N200Vfs*4: with Replacement of residues 200 to 202 by VFG
  TP53 N210Ffs*35: with Replacement of residues 210 to 243 by FDIVWWCPMSRLRLALTVPPSTTTTCVTVPAWAA
  TP53 N210Hfs*5: with Replacement of residues 210 to 213 by HFST
  TP53 N210Kfs*37: with Replacement of residues 210 to 245 by KLFDIVWWCPMSRLRLALTVPPSTTTTCVTVPAWAA
  TP53 N210Kfs*6: with Replacement of residues 210 to 214 by KHFST
  TP53 N210Tfs*37: with Replacement of residues 210 to 245 by TLFDIVWWCPMSRLRLALTVPPSTTTTCVTVPAWAA
  TP53 N210Tfs*7: with Replacement of residues 210 to 215 by TLFDIVWWCPMSRLRLALTVPPSTTTTCVTVPAWAA
  TP53 N235Lfs*4: with Replacement of residues 235 to 237 by LHV
  TP53 N235Tfs*12: with Replacement of residues 235 to 245 by TTCVTVPAWAA
  TP53 N239Afs*5: with Replacement of residues 239 to 242 by AWAA
  TP53 N239Kfs*15: with Replacement of residues 239 to 252 by KAHPHHHHTGRLQW
  TP53 N239Kfs*22: with Replacement of residues 239 to 259 by KHGRHEPEAHPHHHHTGRLQW
  TP53 N239Kfs*25: with Replacement of residues 239 to 262 by KQFLHGRHEPEAHPHHHHTGRLQW
  TP53 N239Lfs*22: with Replacement of residues 239 to 259 by LHGRHEPEAHPHHHHTGRLQW
  TP53 N239Pfs*6: with Replacement of residues 239 to 243 by PAWAA
  TP53 N239Tfs*8: with Replacement of residues 239 to 245 by TVPAWAA
  TP53 N239Wfs*4: with Replacement of residues 239 to 241 by WAA
  TP53 N247Rfs*97: with Replacement of residues 247 to 342 by RGPSSPSSHWKTPVVIYWDGTALRCVFVPVLGETGAQRKRISARKGSLTTSCPQGALSEHCPTTPAPLPSQRRNHWMENISPFRSVGVSASRCSES
  TP53 N247Tfs*98: with Replacement of residues 247 to 343 by TGGPSSPSSHWKTPVVIYWDGTALRCVFVPVLGETGAQRKRISARKGSLTTSCPQGALSEHCPTTPAPLPSQRRNHWMENISPFRSVGVSASRCSES
  TP53 N263Ifs*82: with Replacement of residues 263 to 343 by IYWDGTALRCVFVPVLGETGAQRKRISARKGSLTTSCPQGALSEHCPTTPAPLPSQRRNHWMENISPFRSVGVSASRCSES
  TP53 N263Tfs*5: with Replacement of residues 263 to 266 by TEQL
  TP53 N263Tfs*7: with Replacement of residues 263 to 268 by TGTEQL
  TP53 N263Tfs*8: with Replacement of residues 263 to 269 by TTGTEQL
  TP53 N268Efs*4: with Replacement of residues 268 to 270 by EQL
  TP53 N268Kfs*4: with Replacement of residues 268 to 270 by KQL
  TP53 N268Pfs*45: with Replacement of residues 268 to 311 by PQGALSEHCPTTPAPLPSQRRNHWMENISPFRSVGVSASRCSES
  TP53 N268Qfs*3: with Replacement of residues 268 to 269 by QL
  TP53 N268Tfs*77: with Replacement of residues 268 to 343 by TALRCVFVPVLGETGAQRKRISARKGSLTTSCPQGALSEHCPTTPAPLPSQRRNHWMENISPFRSVGVSASRCSES
  TP53 N288Afs*55: with Replacement of residues 288 to 341 by ARKGSLTTSCPQGALSEHCPTTPAPLPSQRRNHWMENISPFRSVGVSASRCSES
  TP53 N288Efs*14: with Replacement of residues 288 to 300 by ERGASPRAAPREH
  TP53 N288Ifs*18: with Replacement of residues 288 to 304 by ISPQERGASPRAAPREH
  TP53 N288Ifs*57: with Replacement of residues 288 to 343 by ISARKGSLTTSCPQGALSEHCPTTPAPLPSQRRNHWMENISPFRSVGVSASRCSES
  TP53 N288Kfs*15: with Replacement of residues 288 to 301 by KERGASPRAAPREH
  TP53 N288Kfs*18: with Replacement of residues 288 to 304 by KSPQERGASPRAAPREH
  TP53 N288Kfs*59: with Replacement of residues 288 to 345 by KRISARKGSLTTSCPQGALSEHCPTTPAPLPSQRRNHWMENISPFRSVGVSASRCSES
  TP53 N288Qfs*15: with Replacement of residues 288 to 301 by QERGASPRAAPREH
  TP53 N288Rfs*13: with Replacement of residues 288 to 299 by RGASPRAAPREH
  TP53 N288Sfs*17: with Replacement of residues 288 to 303 by SPQERGASPRAAPREH
  TP53 N288Tfs*55: with Replacement of residues 288 to 341 by TRKGSLTTSCPQGALSEHCPTTPAPLPSQRRNHWMENISPFRSVGVSASRCSES
  TP53 N29Kfs*13: with Replacement of residues 29 to 40 by KRSVPLAVPSNG
  TP53 N29Kfs*14: with Replacement of residues 29 to 41 by KQRSVPLAVPSNG
  TP53 N29Tfs*15: with Replacement of residues 29 to 42 by TTFCPPCRPKQWMI
  TP53 N30Kfs*13: with Replacement of residues 30 to 41 by KRSVPLAVPSNG
  TP53 N30Tfs*14: with Replacement of residues 30 to 42 by TFCPPCRPKQWMI
  TP53 N310Kfs*26: with Replacement of residues 310 to 334 by KHQLLSPAKEETTGWRIFHPSDPWA
  TP53 N310Kfs*27: with Replacement of residues 310 to 335 by KQHQLLSPAKEETTGWRIFHPSDPWA
  TP53 N310Qfs*27: with Replacement of residues 310 to 335 by QQHQLLSPAKEETTGWRIFHPSDPWA
  TP53 N310Tfs*35: with Replacement of residues 310 to 343 by TTPAPLPSQRRNHWMENISPFRSVGVSASRCSES
  TP53 N311Kfs*26: with Replacement of residues 311 to 335 by KHQLLSPAKEETTGWRIFHPSDPWA
  TP53 N311Kfs*34: with Replacement of residues 311 to 343 by KPAPLPSQRRNHWMENISPFRSVGVSASRCSES
  TP53 N311Qfs*26: with Replacement of residues 311 to 335 by QHQLLSPAKEETTGWRIFHPSDPWA
  TP53 N311Tfs*34: with Replacement of residues 311 to 343 by TPAPLPSQRRNHWMENISPFRSVGVSASRCSES
  TP53 P128Lfs*42: with Replacement of residues 128 to 168 by LPSTRCFANWPRPALCSCGLIPHPRPAPASAPWPSTSSHST
  TP53 P128Qfs*17: with Replacement of residues 128 to 143 by QDVLPTGQDLPCAAVG
  TP53 P128Qfs*18: with Replacement of residues 128 to 144 by QQDVLPTGQDLPCAAVG
  TP53 P128Rfs*20: with Replacement of residues 128 to 146 by RPQQDVLPTGQDLPCAAVG
  TP53 P128Tfs*12: with Replacement of residues 128 to 138 by TGQDLPCAAVG
  TP53 P128Tfs*21: with Replacement of residues 128 to 147 by TCPQQDVLPTGQDLPCAAVG
  TP53 P13Lfs*2: with Replacement of residues 13 to 13 by L
  TP53 P142Afs*5: with Replacement of residues 142 to 145 by AAVG
  TP53 P142Afs*7: with Replacement of residues 142 to 147 by ACAAVG
  TP53 P142Gfs*24: with Replacement of residues 142 to 164 by GLIPHPRPAPASAPWPSTSSHST
  TP53 P142Lfs*28: with Replacement of residues 142 to 168 by LCSCGLIPHPRPAPASAPWPSTSSHST
  TP53 P151Rfs*27: with Replacement of residues 151 to 176 by RHPRPRHGHLQAVTAHDGGCEALPPP
  TP53 P151Tfs*30: with Replacement of residues 151 to 179 by TPARHPRPRHGHLQAVTAHDGGCEALPPP
  TP53 P152Afs*14: with Replacement of residues 152 to 164 by ASAPWPSTSSHST
  TP53 P152Afs*28: with Replacement of residues 152 to 178 by ARHPRPRHGHLQAVTAHDGGCEALPPP
  TP53 P152Hfs*29: with Replacement of residues 152 to 179 by HARHPRPRHGHLQAVTAHDGGCEALPPP
  TP53 P152Lfs*29: with Replacement of residues 152 to 179 by LARHPRPRHGHLQAVTAHDGGCEALPPP
  TP53 P152Rfs*18: with Replacement of residues 152 to 168 by RPAPASAPWPSTSSHST
  TP53 P152Rfs*24: with Replacement of residues 152 to 174 by RPRHGHLQAVTAHDGGCEALPPP
  TP53 P152Rfs*27: with Replacement of residues 152 to 177 by RHPRPRHGHLQAVTAHDGGCEALPPP
  TP53 P152Tfs*30: with Replacement of residues 152 to 180 by TPARHPRPRHGHLQAVTAHDGGCEALPPP
  TP53 P153Afs*16: with Replacement of residues 153 to 167 by APASAPWPSTSSHST
  TP53 P153Afs*28: with Replacement of residues 153 to 179 by ARHPRPRHGHLQAVTAHDGGCEALPPP
  TP53 P153Hfs*26: with Replacement of residues 153 to 177 by HPRPRHGHLQAVTAHDGGCEALPPP
  TP53 P153Lfs*28: with Replacement of residues 153 to 179 by LRHPRPRHGHLQAVTAHDGGCEALPPP
  TP53 P153Rfs*22: with Replacement of residues 153 to 173 by RHGHLQAVTAHDGGCEALPPP
  TP53 P153Sfs*13: with Replacement of residues 153 to 164 by SAPWPSTSSHST
  TP53 P153Sfs*28: with Replacement of residues 153 to 179 by SRHPRPRHGHLQAVTAHDGGCEALPPP
  TP53 P177Lfs*3: with Replacement of residues 177 to 178 by LR
  TP53 P177Tfs*69: with Replacement of residues 177 to 244 by TMSAAQIAMVWPLLSILSEWKEICVWSIWMTETLFDIVWWCPMSRLRLALTVPPSTTTTCVTVPAWAA
  TP53 P190Lfs*53: with Replacement of residues 190 to 241 by LSEWKEICVWSIWMTETLFDIVWWCPMSRLRLALTVPPSTTTTCVTVPAWAA
  TP53 P190Lfs*57: with Replacement of residues 190 to 245 by LLSILSEWKEICVWSIWMTETLFDIVWWCPMSRLRLALTVPPSTTTTCVTVPAWAA
  TP53 P190Sfs*12: with Replacement of residues 190 to 200 by SGRKFACGVFG
  TP53 P190Sfs*17: with Replacement of residues 190 to 205 by SASYPSGRKFACGVFG
  TP53 P191Lfs*53: with Replacement of residues 191 to 242 by LSEWKEICVWSIWMTETLFDIVWWCPMSRLRLALTVPPSTTTTCVTVPAWAA
  TP53 P191Lfs*56: with Replacement of residues 191 to 245 by LSILSEWKEICVWSIWMTETLFDIVWWCPMSRLRLALTVPPSTTTTCVTVPAWAA
  TP53 P191Sfs*15: with Replacement of residues 191 to 204 by SYPSGRKFACGVFG
  TP53 P191Sfs*18: with Replacement of residues 191 to 207 by SSASYPSGRKFACGVFG
  TP53 P191Yfs*14: with Replacement of residues 191 to 203 by YPSGRKFACGVFG
  TP53 P219Afs*3: with Replacement of residues 219 to 220 by AL
  TP53 P222Gfs*4: with Replacement of residues 222 to 224 by GWL
  TP53 P222Lfs*24: with Replacement of residues 222 to 244 by LRLALTVPPSTTTTCVTVPAWAA
  TP53 P222Rfs*25: with Replacement of residues 222 to 245 by RLRLALTVPPSTTTTCVTVPAWAA
  TP53 P222Sfs*26: with Replacement of residues 222 to 246 by SRLRLALTVPPSTTTTCVTVPAWAA
  TP53 P223Lfs*24: with Replacement of residues 223 to 245 by LRLALTVPPSTTTTCVTVPAWAA
  TP53 P223Rfs*4: with Replacement of residues 223 to 225 by RAA
  TP53 P223Sfs*26: with Replacement of residues 223 to 247 by SRLRLALTVPPSTTTTCVTVPAWAA
  TP53 P278Lfs*28: with Replacement of residues 278 to 304 by LWERPAHRGRESPQERGASPRAAPREH
  TP53 P278Lfs*67: with Replacement of residues 278 to 343 by LGETGAQRKRISARKGSLTTSCPQGALSEHCPTTPAPLPSQRRNHWMENISPFRSVGVSASRCSES
  TP53 P278Lfs*68: with Replacement of residues 278 to 344 by LLGETGAQRKRISARKGSLTTSCPQGALSEHCPTTPAPLPSQRRNHWMENISPFRSVGVSASRCSES
  TP53 P278Sfs*28: with Replacement of residues 278 to 304 by SWERPAHRGRESPQERGASPRAAPREH
  TP53 P278Wfs*27: with Replacement of residues 278 to 303 by WERPAHRGRESPQERGASPRAAPREH
  TP53 P27Lfs*17: with Replacement of residues 27 to 42 by LKTTFCPPCRPKQWMI
  TP53 P295Lfs*50: with Replacement of residues 295 to 343 by LTTSCPQGALSEHCPTTPAPLPSQRRNHWMENISPFRSVGVSASRCSES
  TP53 P295Rfs*12: with Replacement of residues 295 to 305 by RASPRAAPREH
  TP53 P300Qfs*44: with Replacement of residues 300 to 342 by QGALSEHCPTTPAPLPSQRRNHWMENISPFRSVGVSASRCSES
  TP53 P301Lfs*41: with Replacement of residues 301 to 340 by LSEHCPTTPAPLPSQRRNHWMENISPFRSVGVSASRCSES
  TP53 P301Qfs*44: with Replacement of residues 301 to 343 by QGALSEHCPTTPAPLPSQRRNHWMENISPFRSVGVSASRCSES
  TP53 P301Rfs*4: with Replacement of residues 301 to 303 by REH
  TP53 P309Lfs*31: with Replacement of residues 309 to 338 by LSTAQQHQLLSPAKEETTGWRIFHPSDPWA
  TP53 P309Qfs*26: with Replacement of residues 309 to 333 by QHQLLSPAKEETTGWRIFHPSDPWA
  TP53 P316Afs*19: with Replacement of residues 316 to 333 by AKEETTGWRIFHPSDPWA
  TP53 P316Lfs*21: with Replacement of residues 316 to 335 by LPAKEETTGWRIFHPSDPWA
  TP53 P316Lfs*30: with Replacement of residues 316 to 344 by LPSQRRNHWMENISPFRSVGVSASRCSES
  TP53 P316Sfs*21: with Replacement of residues 316 to 335 by SPAKEETTGWRIFHPSDPWA
  TP53 P318Efs*16: with Replacement of residues 318 to 332 by ETTGWRIFHPSDPWA
  TP53 P322Hfs*23: with Replacement of residues 322 to 343 by HWMENISPFRSVGVSASRCSES
  TP53 P322Tfs*15: with Replacement of residues 322 to 335 by TTGWRIFHPSDPWA
  TP53 P34Lfs*8: with Replacement of residues 34 to 40 by LAVPSNG
  TP53 P36Afs*7: with Replacement of residues 36 to 41 by AVPSNG
  TP53 P36Rfs*8: with Replacement of residues 36 to 42 by RPKQWMI
  TP53 P36Tfs*75: with Replacement of residues 36 to 109 by TILNNGSLKTQVQMKLPECQRLLPPWPLHQQLLHRRPLHQPPPGPCHLLSLPRKPTRAATVSVWASCILGQPSL
  TP53 P36Wfs*4: with Replacement of residues 36 to 38 by WMI
  TP53 P47Gfs*4: with Replacement of residues 47 to 49 by GRY
  TP53 P47Hfs*2: with Replacement of residues 47 to 47 by H
  TP53 P47Rfs*76: with Replacement of residues 47 to 121 by RTILNNGSLKTQVQMKLPECQRLLPPWPLHQQLLHRRPLHQPPPGPCHLLSLPRKPTRAATVSVWASCILGQPSL
  TP53 P58Qfs*65: with Replacement of residues 58 to 121 by QVQMKLPECQRLLPPWPLHQQLLHRRPLHQPPPGPCHLLSLPRKPTRAATVSVWASCILGQPSL
  TP53 P58Rfs*6: with Replacement of residues 58 to 62 by RPRSR
  TP53 P60Qfs*63: with Replacement of residues 60 to 121 by QMKLPECQRLLPPWPLHQQLLHRRPLHQPPPGPCHLLSLPRKPTRAATVSVWASCILGQPSL
  TP53 P60Vfs*64: with Replacement of residues 60 to 122 by VQMKLPECQRLLPPWPLHQQLLHRRPLHQPPPGPCHLLSLPRKPTRAATVSVWASCILGQPSL
  TP53 P67Lfs*54: with Replacement of residues 67 to 119 by LLPPWPLHQQLLHRRPLHQPPPGPCHLLSLPRKPTRAATVSVWASCILGQPSL
  TP53 P67Qfs*56: with Replacement of residues 67 to 121 by QRLLPPWPLHQQLLHRRPLHQPPPGPCHLLSLPRKPTRAATVSVWASCILGQPSL
  TP53 P67Rfs*81: with Replacement of residues 67 to 146 by RGCSPRGPCTSSSYTGGPCTSPLLAPVIFCPFPENLPGQLRFPSGLLAFWDSQVCDLHVLPCPQQDVLPTGQDLPCAAVG
  TP53 P71Gfs*75: with Replacement of residues 71 to 144 by GPCTSSSYTGGPCTSPLLAPVIFCPFPENLPGQLRFPSGLLAFWDSQVCDLHVLPCPQQDVLPTGQDLPCAAVG
  TP53 P71Sfs*78: with Replacement of residues 71 to 147 by SPRGPCTSSSYTGGPCTSPLLAPVIFCPFPENLPGQLRFPSGLLAFWDSQVCDLHVLPCPQQDVLPTGQDLPCAAVG
  TP53 P71Wfs*50: with Replacement of residues 71 to 119 by WPLHQQLLHRRPLHQPPPGPCHLLSLPRKPTRAATVSVWASCILGQPSL
  TP53 P72Lfs*48: with Replacement of residues 72 to 118 by LHQQLLHRRPLHQPPPGPCHLLSLPRKPTRAATVSVWASCILGQPSL
  TP53 P72Rfs*76: with Replacement of residues 72 to 146 by RGPCTSSSYTGGPCTSPLLAPVIFCPFPENLPGQLRFPSGLLAFWDSQVCDLHVLPCPQQDVLPTGQDLPCAAVG
  TP53 P75Lfs*48: with Replacement of residues 75 to 121 by LHQQLLHRRPLHQPPPGPCHLLSLPRKPTRAATVSVWASCILGQPSL
  TP53 P75Lfs*74: with Replacement of residues 75 to 147 by LCTSSSYTGGPCTSPLLAPVIFCPFPENLPGQLRFPSGLLAFWDSQVCDLHVLPCPQQDVLPTGQDLPCAAVG
  TP53 P75Yfs*68: with Replacement of residues 75 to 141 by YTGGPCTSPLLAPVIFCPFPENLPGQLRFPSGLLAFWDSQVCDLHVLPCPQQDVLPTGQDLPCAAVG
  TP53 P77Cfs*73: with Replacement of residues 77 to 148 by CTSSSYTGGPCTSPLLAPVIFCPFPENLPGQLRFPSGLLAFWDSQVCDLHVLPCPQQDVLPTGQDLPCAAVG
  TP53 P77Lfs*44: with Replacement of residues 77 to 119 by LLHRRPLHQPPPGPCHLLSLPRKPTRAATVSVWASCILGQPSL
  TP53 P77Qfs*46: with Replacement of residues 77 to 121 by QQLLHRRPLHQPPPGPCHLLSLPRKPTRAATVSVWASCILGQPSL
  TP53 P77Rfs*71: with Replacement of residues 77 to 146 by RSSYTGGPCTSPLLAPVIFCPFPENLPGQLRFPSGLLAFWDSQVCDLHVLPCPQQDVLPTGQDLPCAAVG
  TP53 P77Sfs*71: with Replacement of residues 77 to 146 by SSSYTGGPCTSPLLAPVIFCPFPENLPGQLRFPSGLLAFWDSQVCDLHVLPCPQQDVLPTGQDLPCAAVG
  TP53 P80Lfs*43: with Replacement of residues 80 to 121 by LHRRPLHQPPPGPCHLLSLPRKPTRAATVSVWASCILGQPSL
  TP53 P80Rfs*41: with Replacement of residues 80 to 119 by RRPLHQPPPGPCHLLSLPRKPTRAATVSVWASCILGQPSL
  TP53 P82Afs*70: with Replacement of residues 82 to 150 by APTTGGPCTSPLLAPVIFCPFPENLPGQLRFPSGLLAFWDSQVCDLHVLPCPQQDVLPTGQDLPCAAVG
  TP53 P82Gfs*66: with Replacement of residues 82 to 146 by GGPCTSPLLAPVIFCPFPENLPGQLRFPSGLLAFWDSQVCDLHVLPCPQQDVLPTGQDLPCAAVG
  TP53 P82Hfs*42: with Replacement of residues 82 to 122 by HRRPLHQPPPGPCHLLSLPRKPTRAATVSVWASCILGQPSL
  TP53 P82Rfs*41: with Replacement of residues 82 to 121 by RRPLHQPPPGPCHLLSLPRKPTRAATVSVWASCILGQPSL
  TP53 P85Cfs*63: with Replacement of residues 85 to 146 by CTSPLLAPVIFCPFPENLPGQLRFPSGLLAFWDSQVCDLHVLPCPQQDVLPTGQDLPCAAVG
  TP53 P85Hfs*37: with Replacement of residues 85 to 120 by HQPPPGPCHLLSLPRKPTRAATVSVWASCILGQPSL
  TP53 P85Lfs*38: with Replacement of residues 85 to 121 by LHQPPPGPCHLLSLPRKPTRAATVSVWASCILGQPSL
  TP53 P85Lfs*58: with Replacement of residues 85 to 141 by LAPVIFCPFPENLPGQLRFPSGLLAFWDSQVCDLHVLPCPQQDVLPTGQDLPCAAVG
  TP53 P85Lfs*59: with Replacement of residues 85 to 142 by LLAPVIFCPFPENLPGQLRFPSGLLAFWDSQVCDLHVLPCPQQDVLPTGQDLPCAAVG
  TP53 P87Ifs*54: with Replacement of residues 87 to 139 by IFCPFPENLPGQLRFPSGLLAFWDSQVCDLHVLPCPQQDVLPTGQDLPCAAVG

These steps make up the pathway: Loss of function of TP53 in cancer due to loss of tetramerization ability
Reactome R-HSA-9723905